# References for The Fat Storage-inducing Transmembrane Protein 2 (FIT2) Family (TC 9.B.287)

Agrawal, M., C.R. Yeo, A. Shabbir, V. Chhay, D.L. Silver, F. Magkos, A. Vidal-Puig, and S.A. Toh. (2018). Fat storage-inducing transmembrane protein 2 (FIT2) is less abundant in type 2 diabetes, and regulates triglyceride accumulation and insulin sensitivity in adipocytes. FASEB J. fj201701321RR. [Epub: Ahead of Print]
Cen, O. and R. Longnecker. (2015). Latent Membrane Protein 2 (LMP2). Curr Top Microbiol Immunol 391: 151-180.
Naser, I., Y. Yabu, Y. Maeda, and T. Tanaka. (2022). Highly Efficient Genetic Transformation Methods for the Marine Oleaginous Diatom Fistulifera solaris. Mar Biotechnol (NY). [Epub: Ahead of Print]